A drug

Properties
* Formula: C5H11Cl2NO. HCl
* Exact mass: 206.9984
* Mol weight: 208.51

Efficacy
* Antineoplastic, Alkylating agent

Targets
* DNA

Class
* Antineoplastic
* DG01677  Alkylating agent
* DG01678  Nitrogen mustard analog

The drug described above: Nitrogen mustard N-oxide hydrochloride (JAN)
KEGG drug D01493

Classification
* Drug groups > Antineoplastic > DG01677  Alkylating agent > DG01678  Nitrogen mustard analog

Cross-references
* CAS: 302-70-5
* PubChem: 7848556
* ChEBI: 31913
* LigandBox: D01493
* J-GLOBAL: J539.865G
